Organism: Homo sapiens
Category: Drug Action

## Compounds and other labels in the diagram
Sildenafil

Pathway: Sildenafil Drug Metabolism Action Pathway (PW144334)